MNXR197199: RXN0-5123.c

Reaction: glucosyl-(heptosyl)3-Kdo2-lipid A-bisphosphate (MNXM1372559) + H(+) (MNXM1) + ADP (MNXM40333) = glucosyl-(heptosyl)3-Kdo2-lipid A-phosphate (MNXM1372561) + ATP (MNXM3)
Mass and charge balanced.
Compounds:
- glucosyl-(heptosyl)3-Kdo2-lipid A-bisphosphate (MNXM1372559; seedM:cpd26541), C137H240N2O68P4, charge -10, SMILES CCCCCCCCCCCCCC(=O)O[C@H](CCCCCCCCCCC)CC(=O)O[C@@H]1[C@@H](NC(=O)C[C@@H](CCCCCCCCCCC)OC(=O)CCCCCCCCCCC)[C@H](OC[C@H]2O[C@H](OP(=O)([O-])[O-])[C@H](NC(=O)C[C@H](O)CCCCCCCCCCC)[C@@H](OC(=O)C[C@H](O)CCCCCCCCCCC)[C@@H]2O)O[C@H](CO[C@]2(C(=O)[O-])C[C@@H](O[C@]3(C(=O)[O-])C[C@@H](O)[C@@H](O)[C@@H]([C@H](O)CO)O3)[C@@H](O[C@H]3O[C@H]([C@@H](O)CO)[C@@H](OP(=O)([O-])[O-])[C@H](O[C@@H]4O[C@H]([C@H](O)CO[C@H]5O[C@H]([C@@H](O)CO)[C@@H](O)[C@H](O)[C@@H]5O)[C@@H](OP(=O)([O-])[O-])[C@H](O[C@H]5O[C@H](CO)[C@@H](O)[C@H](O)[C@H]5O)[C@@H]4O)[C@@H]3O)[C@@H]([C@H](O)CO)O2)[C@H]1OP(=O)([O-])[O-]
- H(+) (MNXM1; mnx:PROTON), H, charge 1, SMILES [H+]
- ADP (MNXM40333; chebi:456216), C10H12N5O10P2, charge -3, SMILES NC1=NC=NC2=C1N=CN2[C@@H]1O[C@H](COP(=O)([O-])OP(=O)([O-])[O-])[C@@H](O)[C@H]1O
- glucosyl-(heptosyl)3-Kdo2-lipid A-phosphate (MNXM1372561; seedM:cpd26540), C137H241N2O65P3, charge -8, SMILES CCCCCCCCCCCCCC(=O)O[C@H](CCCCCCCCCCC)CC(=O)O[C@@H]1[C@@H](NC(=O)C[C@@H](CCCCCCCCCCC)OC(=O)CCCCCCCCCCC)[C@H](OC[C@H]2O[C@H](OP(=O)([O-])[O-])[C@H](NC(=O)C[C@H](O)CCCCCCCCCCC)[C@@H](OC(=O)C[C@H](O)CCCCCCCCCCC)[C@@H]2O)O[C@H](CO[C@]2(C(=O)[O-])C[C@@H](O[C@]3(C(=O)[O-])C[C@@H](O)[C@@H](O)[C@@H]([C@H](O)CO)O3)[C@@H](O[C@H]3O[C@H]([C@@H](O)CO)[C@@H](OP(=O)([O-])[O-])[C@H](O[C@@H]4O[C@H]([C@H](O)CO[C@H]5O[C@H]([C@@H](O)CO)[C@@H](O)[C@H](O)[C@@H]5O)[C@@H](O)[C@H](O[C@H]5O[C@H](CO)[C@@H](O)[C@H](O)[C@H]5O)[C@@H]4O)[C@@H]3O)[C@@H]([C@H](O)CO)O2)[C@H]1OP(=O)([O-])[O-]
- ATP (MNXM3; chebi:30616), C10H12N5O13P3, charge -4, SMILES NC1=NC=NC2=C1N=CN2[C@@H]1O[C@H](COP(=O)([O-])OP(=O)([O-])OP(=O)([O-])[O-])[C@@H](O)[C@H]1O
EC numbers: 2.7.1.-

The same reaction in each source database:
- ModelSEED rxn26110 (RXN0-5123.c): ATP + glucosyl-(heptosyl)3-Kdo2-lipid A-phosphate = ADP + H+ + glucosyl-(heptosyl)3-Kdo2-lipid A-bisphosphate
- ModelSEED rxn26111 (RXN0-5123.p): ATP + glucosyl-(heptosyl)3-Kdo2-lipid A-phosphate = ADP + H+ + glucosyl-(heptosyl)3-Kdo2-lipid A-bisphosphate
